Reaction: H2O + Nigerose <-> 2 beta-D-Glucose (SABIO-RK)
MetaNetX Reaction: MNXR172281

Bacteroides thetaiotaomicron: glucan 1,4-alpha-glucosidase (EC 3.2.1.3).
  - Nigerose + H2O => beta-D-Glucose; rate law Michaelis-Menten; recombinant; pH 6.5, 37 °C; Km(Nigerose) 0.00314 ± 0.00016 M, kcat 207 ± 7.6 s^-1, concentration(unknown compound) 2.4e-09 to 1.2e-08 M, kcat/Km(Nigerose) 6.61e+04 M^-1 s^-1